MNXR107379: progesterone,NADPH-hemoprotein reductase:oxygen oxidoreductase (21-hydroxylating)

Reaction: [Reduced NADPH---hemoprotein reductase] (MNXM728239) + progesterone (MNXM730474) + O2 (MNXM735438) = [Oxidized NADPH---hemoprotein reductase] (MNXM729103) + 21-hydroxyprogesterone (MNXM730534) + H2O (WATER)
Not balanced or not checked.
Compounds:
- [Reduced NADPH---hemoprotein reductase] (MNXM728239; keggC:C03024)
- progesterone (MNXM730474; chebi:17026), C21H30O2, charge 0, SMILES CC(=O)[C@H]1CC[C@H]2[C@@H]3CCC4=CC(=O)CC[C@]4(C)[C@H]3CC[C@]12C
- O2 (MNXM735438; chebi:15379), O2, charge 0, SMILES O=O
- [Oxidized NADPH---hemoprotein reductase] (MNXM729103; keggC:C03161)
- 21-hydroxyprogesterone (MNXM730534; chebi:16973), C21H30O3, charge 0, SMILES C[C@]12CC[C@H]3[C@@H](CCC4=CC(=O)CC[C@@]43C)[C@@H]1CC[C@@H]2C(=O)CO
- H2O (WATER; mnx:WATER), H2O, charge 0, SMILES [H]O[H]
EC numbers: 1.14.14.16 (steroid 21-monooxygenase)

The same reaction in each source database:
- KEGG R02213 (progesterone,NADPH-hemoprotein reductase:oxygen oxidoreductase (21-hydroxylating)): Progesterone + [Reduced NADPH---hemoprotein reductase] + Oxygen <=> 11-Deoxycorticosterone + [Oxidized NADPH---hemoprotein reductase] + H2O
